# Lhx3 (LIM homeobox protein 3)

Organism: Mus musculus
Source: TRRUST v2
Content: regulatory links found by sentence-based text mining and checked by hand

Activated targets (1):
- Cga (glycoprotein hormones, alpha subunit): PMID 7708713, 19444006
